Reaction: UDP-alpha-D-galactose:beta-D-galactosyl-(1->4)-D-glucosyl-(1<->1)-ceramide 4II-alpha-D-galactosyltransferase
KEGG reaction R03486

[Equation]
UDP-alpha-D-galactose + Lactosylceramide <=> UDP + alpha-D-Galactosyl-(1->4)-beta-D-galactosyl-(1->4)-beta-D-glucosyl-(1<->1)-ceramide

[Compounds]
* UDP (C00015, C9H14N2O12P2)
* UDP-alpha-D-galactose (C00052, C15H24N2O17P2)
* Lactosylceramide (C01290, C31H56NO13R)
* alpha-D-Galactosyl-(1->4)-beta-D-galactosyl-(1->4)-beta-D-glucosyl-(1<->1)-ceramide (C04737, C37H66NO18R)

[Substrate-product pairs]
* UDP / UDP-alpha-D-galactose (RC00005)
* Lactosylceramide / alpha-D-Galactosyl-(1->4)-beta-D-galactosyl-(1->4)-beta-D-glucosyl-(1<->1)-ceramide (RC00049)

[Enzymes]
* lactosylceramide 4-alpha-galactosyltransferase (EC 2.4.1.228)

[Comment]
* Same as: R05960

[Cross-references]
* RHEA: 11927
